Phospholipid metabolism in Staphylococcus carnosus (strain TM300)

Class: Lipid metabolism

Member: Phosphate acyltransferase, gene plsX (Sca_0852), UniProt B9DPK2, EC 2.3.1.274
  a fatty acyl-[ACP] + phosphate = an acyl phosphate + holo-[ACP] [RHEA:42292]
  Location: Cytoplasm
  Evidence for the pathway: by sequence model
Member: Glycerol-3-phosphate acyltransferase, gene plsY (Sca_0994), UniProt B9DP57, EC 2.3.1.275
  an acyl phosphate + sn-glycerol 3-phosphate = a 1-acyl-sn-glycero-3-phosphate + phosphate [RHEA:34075]
  Location: Cell membrane; Multi-pass membrane protein
  Evidence for the pathway: by sequence model
